Methiothepin
Cavia porcellus, Comparative Toxicogenomics Database, MeSH D008719

Methiothepin binds to protein:
- HTR1B (PMID 11888550)

Effects on cell and tissue processes:
- Methiothepin inhibits the reaction [Serotonin results in increased negative regulation of colon smooth muscle contraction], in Colon (PMID 7556392)
